Alternative complement activation

Organism: Homo sapiens
Source: Reactome R-HSA-173736; GO: complement activation, alternative pathway (GO:0006957)

The proteins participating in alternative pathway activation are C3 (and C3b), the factors B, D, and properdin. In the first place, alternative pathway activation is a positive feedback mechanism to increase C3b. When C3b binds covalently to sugars on a cell surface, it can become protected. Then Factor B binds to C3b. In the presence of Factor D, bound Factor B is cleaved to Ba and Bb. Bb contains the active site for a C3 convertase. Properdin then binds to C3bBb to stabilize the C3bBb convertase on cell surface leading to cleavage of C3. Finally, a C3bBb3b complex forms and this is a C5 convertase.
Evidence (PubMed): 162484

Part of: Initial triggering of complement

Steps in order:

1. Spontaneous hydrolysis of C3 thioester
H2O + Complement factor 3 → iC3
Location: extracellular region
The thioester linkage between cysteine residue 1010 and glutamine residue 1013 in the alpha chain of Complement factor 3 (C3) can spontaneously hydrolyze, yielding so-called C3(H2O) (Tack et al. 1980; Pangburn & Muller-Eberhard 1980; Pangburn et al. 1981). Thioester bond hydrolysis causes conformational rearrangements that give C3(H2O) the ability to bind Factor B. The spontaneous hydrolysis rate of C3 under physiological conditions and temperature is about l% per hour, thus the C3b-like properties of C3(H2O) provide a continuous low level initiation of the alternative pathway of complement activation (Pangburn & Muller-Eberhard 1983). If not bound by Factor B, C3(H2O) binds Factor H and is inactivated by Factor I
Where:
  Complement factor 3 = complex of C3 alpha chain, C3(23-667)
  C3 alpha chain: with S-(L-isoglutamyl)-L-cysteine at 1010
  iC3 = complex of C3(23-667), dNQ-C3(672-1663)
  dNQ-C3(672-1663): with deamidated L-glutamine at 1013
Evidence (PubMed): 6903192, 6934510, 6586103, 6912277
Leads to: step 2

2. Factor B binds to C3(H2O)
iC3 + CFB(26-764) → C3bB
Location: extracellular region
Thioester bond hydrolysis causes conformational rearrangements that give C3(H2O) the ability to bind Factor B (Schreiber et al. 1978). The spontaneous hydrolysis rate of C3 under physiological conditions and temperature is about l% per hour, thus the C3b-like properties of C3(H2O) provide a continuous low level initiation of the alternative pathway of complement activation (Pangburn & Muller-Eberhard 1983).
Where:
  C3bB = complex of iC3, CFB(26-764)
Evidence (PubMed): 279011
Leads to: step 3

3. Factor D cleaves C3(H2O)-bound Factor B
C3bB → iC3Bb + CFB(26-259)
Location: extracellular region
Catalysed by: Complement factor D, serine-type endopeptidase activity (EC 3.4.21.-)
Factor D, a constitutively active serine protease found in trace amounts in the blood, cleaves a specific Arg-Lys bond in the Factor B component of the soluble C3(H2O):Factor B complex, yielding C3(H2O):Factor Bb and an inactive polypeptide, Factor Ba (Fearon and Austin 1975; Lesavre and Muller-Eberhard 1978; Lesavre et al. 1979; Schreiber et al. 1978).
Where:
  iC3Bb = complex of iC3, CFB(260-764)
  Complement factor D = any of CFD, GZMM
Evidence (PubMed): 279011, 809512, 82604, 458145
Leads to: step 4
Leads on, in another pathway, to: Factor H binds to C3bBb (in Regulation of Complement cascade); CD55 (DAF) binds C3bBb, C4bC2a (in Regulation of Complement cascade); CR1 binds C3bBb/C4bC2a (in Regulation of Complement cascade)

4. C3(H2O):Factor Bb cleaves C3 to C3b and C3a
Complement factor 3 → C3(672-748) + C3b
Location: extracellular region
Catalysed by: iC3Bb, serine-type endopeptidase activity (active unit: CFB(260-764)) (EC 3.4.21.-)
C3(H2O):Factor Bb is a C3 convertase, sometimes referred to as the initial C3 convertase (iC3). The Factor Bb component catalyzes the hydrolysis of C3 to produce C3b and C3a. This reaction is not known to be directly coupled to the association of C3b complexes with a cell surface. It is believed that a small proportion of C3b spontaneously associates with the cell surface, otherwise it is rapidly inactivated (Muller-Eberhard 1988).
Where:
  C3b = complex of C3(749-1663), C3(23-667)
Evidence (PubMed): 3052276
Leads to: step 5

5. C3b binds to cell surface
Cell surface [plasma membrane] + C3b [extracellular region] → Cell surface:C3b [plasma membrane]
Metastable C3b can bind a wide variety of proteins and carbohydrates expressed on biological surfaces (Coico & Sunshine, 2009; Kimball 2010). This is an essentially random event (Dodds & Law, 1998); binding may be to host or microorganism. However, certain surface sugars have greater C3b binding rates, perhaps explaining variations in microorganism suceptibility (Pangburn, M. in The Complement System, Ed. Rother et al. 1998).
Where:
  Cell surface:C3b = complex of Cell surface, C3b
Evidence (PubMed): 9914899, 268620
Leads to: step 6
Leads on, in another pathway, to: Factor H binds to membrane-associated C3b (in Regulation of Complement cascade)

6. Factor B binds to surface-associated C3b
CFB(26-764) [extracellular region] + Cell surface:C3b [plasma membrane] → Cell surface:C3b:CFB [plasma membrane]
C3b on a surface binds Factor B from solution to form a complex (Schreiber et al. 1978; Muller-Eberhard 1988).
Where:
  Cell surface:C3b:CFB = complex of CFB(26-764), Cell surface:C3b
Evidence (PubMed): 279011, 3052276
Leads to: step 7

7. Factor D cleaves C3b-bound Factor B
Cell surface:C3b:CFB [plasma membrane] → Cell surface:C3b:Bb [plasma membrane] + CFB(26-259) [extracellular region]
Catalysed by: Complement factor D [extracellular region], serine-type endopeptidase activity (EC 3.4.21.-)
Factor D, a constitutively active serine protease found in trace amounts in the blood, cleaves a specific Arg-Lys bond in the Factor B component of the cell surface-associated C3b:Factor B complex, yielding the alternate C3 convertase C3bBb on the surface and releasing an inactive polypeptide, Factor Ba (Lesavre and Muller-Eberhard 1978; Lesavre et al. 1979; Schreiber et al. 1978).
Where:
  Cell surface:C3b:Bb = complex of CFB(260-764), Cell surface, C3b
Evidence (PubMed): 279011, 3052276, 458145
Leads to: step 8
Leads on, in another pathway, to: Factor H binds to C3bBb (in Regulation of Complement cascade); CD55 (DAF) binds C3bBb, C4bC2a (in Regulation of Complement cascade); CR1 binds C3bBb/C4bC2a (in Regulation of Complement cascade)

8. Properdin stabilizes C3b:Bb bound to cell surfaces
Cell surface:C3b:Bb [plasma membrane] + Properdin oligomer [extracellular region] → Cell surface:C3b:Bb:Properdin [plasma membrane]
C3b:Bb is naturally labile with a half-life of ~90 s; association of the complex with properdin extends the half-life to ~30 min. (Medicus et al. 1976). Properdin is found in the blood as a mixture of multivalent oligomers: 30% dimers, 45% trimers, 10% tetramers, and 15% higher oligomers. Monomers associate with one another in a head-to-tail arrangement, producing closed circular structures (Smith et al. 1984; Alcorlo M et al. 2013). These features suggest that the properdin oligomer associated with a C3b:Bb complex on a surface such as a cell membrane can facilitate recruitment of additional C3b:Bb complexes to the site (Farries et al. 1988; Hourcade 2006).
Where:
  Cell surface:C3b:Bb:Properdin = complex of Properdin oligomer, CFB(260-764), Cell surface, C3b
Evidence (PubMed): 3421908, 978134, 23901101, 16301317, 6707020
Leads to: step 9
Leads on, in another pathway, to: Cleavage of C3 by C3 convertases (in Activation of C3 and C5); C3 convertases spontaneously dissociate (in Regulation of Complement cascade)

9. Formation of alternative pathway C5 convertase
Cell surface:C3b:Bb:Properdin [plasma membrane] + Complement factor 3 [extracellular region] → C3bBb3b [plasma membrane] + C3(672-748) [extracellular region]
Catalysed by: Cell surface:C3b:Bb:Properdin [plasma membrane], serine-type endopeptidase activity (EC 3.4.21.-)
The complex of C3b:Factor Bb, stabilized on the cell surface by properdin, catalyzes the cleavage of C3 to yield C3b and C3a. The C3b is recruited to the C3b:Factor B complex through its interaction with properdin (Daha et al. 1976; Medicus et al. 1976; Hourcade 2006), yielding the alternate C5 convertase.
Where:
  C3bBb3b = complex of Cell surface:C3b:Bb:Properdin, C3b
Evidence (PubMed): 978134, 950465, 16301317
Leads on, in another pathway, to: Activation of C5 (in Activation of C3 and C5); Cleavage of C3 by C3 convertases (in Activation of C3 and C5); C3 convertases spontaneously dissociate (in Regulation of Complement cascade)

Genes (4): C3, CFB, CFD, GZMM